Visualization of metabolites that are significantly changed (adjusted p-value < 0.05) in the salt-stressed sample NaCl on the KEGG metabolic pathway map using Pathway Projector (Kono et al., )
Beyond Chloride Brines: Variable Metabolomic Responses in the Anaerobic Organism Yersinia intermedia MASE-LG-1 to NaCl and MgSO4 at Identical Water Activity. Petra Schwendner, et al. Front Microbiol. 2018;9:335. PMC5835128, Figure 4

Visualization of metabolites that are significantly changed (adjusted p-value < 0.05) in the salt-stressed sample NaCl on the KEGG metabolic pathway map using Pathway Projector (Kono et al., ). Color code for pathway categories: aqua represents glycan biosynthesis and metabolism, blue represents carbohydrate metabolism, green represents lipid metabolism, red represents nucleotide metabolism, purple represents energy metabolism, yellow represents amino acid metabolism, pink represents metabolism of cofactors and vitamins, dark red represents biosynthesis of secondary metabolites, orange represents metabolism of other amino acids, and magenta represents biodegradation and metabolism of xenobiotics. Blue circles indicate a decrease and red circles an increase in the salt-stressed sample compared to the control. Orange circles depict metabolites only found in the salt stress sample, whereas cyan circles depict metabolites only found in the control sample. Size indicates the relative increase but is cut off at 3 due to overlay issues. Pairwise comparison of (A) control and NaCl relative to control, (B) control and MgSO4 relative to control, and (C) NaCl and MgSO4 relative to NaCl.
